# Voltage-dependent calcium channel gamma-8 subunit (gene CACNG8, UniProt Q8WXS5, HMDBP07568, locus 19q13.4); also called Neuronal voltage-gated calcium channel gamma-8 subunit

Organism: Homo sapiens
Location: Membrane; Multi-pass membrane protein
General function: Involved in calcium ion transport
Specific function: Thought to stabilize the calcium channel in an inactivated (closed) state
Domains: PMP22_Claudin (PF00822)

## Associated metabolites
Calcium

## Gene Ontology
Component: cell part; membrane
Process: establishment of localization; transport; ion transport; cation transport; di-, tri-valent inorganic cation transport; divalent metal ion transport; calcium ion transport

## References
PMID 11738816, PMID 11170751